Kinetic measurements of one enzymatic reaction
Thermothelomyces thermophilus: endo-1,4-beta-xylanase (EC 3.2.1.8), MYCTH_49824 (G2QDB9). Source: Characterization of Two Endo-β-1, 4-Xylanases from Myceliophthora thermophila and Their Saccharification Efficiencies, Synergistic with Commercial Cellulase (PMID 29491860).
  forward direction; rate law Michaelis-Menten; recombinant; 60 °C; concentration(Remazol brilliant blue R 4-O-methyl-D-glucuronoxylan) 1.125 to 18 mg/ml, Vmax 0.02917 katal g^-1, Km(Remazol brilliant blue R 4-O-methyl-D-glucuronoxylan) 5.67 mg/ml
Thermothelomyces thermophilus: endo-1,4-beta-xylanase (EC 3.2.1.8), MYCTH_56237 (G2QIK8). Source: Characterization of Two Endo-β-1, 4-Xylanases from Myceliophthora thermophila and Their Saccharification Efficiencies, Synergistic with Commercial Cellulase (PMID 29491860).
  forward direction; rate law Michaelis-Menten; recombinant; 60 °C; concentration(Remazol brilliant blue R 4-O-methyl-D-glucuronoxylan) 1.125 to 18 mg/ml, Vmax 0.03967 katal g^-1, Km(Remazol brilliant blue R 4-O-methyl-D-glucuronoxylan) 8.8 mg/ml

Reaction: H2O + Remazol brilliant blue R 4-O-methyl-D-glucuronoxylan <-> 4-O-Methyl-D-glucuronoxylan + Remazol brilliant blue R (SABIO-RK)